Braf-Hras-Map2k1-Mapk3-Rgs14 complex
Rattus norvegicus, CORUM

Small interfering RNA-mediated knockdown of RGS14 inhibited both nerve growth factor- and basic fibroblast growth factor-mediated neuronal differentiation of PC12 cells, a process which is known to be dependent on Ras-ERK signaling. Full-length rat RGS14 interacts with activated H-Ras. Cellular co-IP between full-length RGS14 and Rap1A, Rap1B, Rap2A, or Rap2B was not observed. When RGS14 was co-expressed with activated H-Ras, B-Raf, MEK1, and ERK1, a complex containing all five proteins was isolated.

Functions: neurogenesis
Cell line: PC12 cells
Purification: coimmunoprecipitation
Reference: PMID 19319189

Subunits (5):
- Braf (B-Raf proto-oncogene, serine/threonine kinase): B-Raf proto-oncogene, serine/threonine kinase
- Hras (HRas proto-oncogene, GTPase): GTPase HRas
- Map2k1 (mitogen activated protein kinase kinase 1): Dual specificity mitogen-activated protein kinase kinase 1
- Mapk3 (mitogen activated protein kinase 3): Mitogen-activated protein kinase 3
- Rgs14 (regulator of G-protein signaling 14): Regulator of G-protein signaling 14
